Indirect pathway for photosynthetic H2 production
Microalgal hydrogen production: prospects of an essential technology for a clean and sustainable energy economy. Vinzenz Bayro-Kaiser, et al. Photosynth Res. 2017;133(1):49-62. PMC5500669, F2

Indirect pathway for photosynthetic H2 production. The thylakoid reactions (light reactions) use light energy to oxidize H2O and generate ATP and NADPH (a). The carbon fixation reactions (Calvin–Benson cycle) use ATP and NADPH to fix CO2 and generate triose phosphates (G3P) (b). G3P can be stored as starch or transported to the cytosol and undergo glycolysis to yield ATP, NADH, and pyruvate (c). Pyruvate and NADH are used for light-independent and light-dependent (PSII-independent) H2 production, respectively (a). Pyruvate can also drive respiration in the mitochondrion for ATP synthesis (c). Dotted arrows indicate electron transfer
